Pathway figure: Resistance to echinocandin-class antifungal drugs
Paper: Resistance to echinocandin-class antifungal drugs. David S. Perlin. Drug Resist Updat. ;10(3):121-130. PMC2696280, F1
Automatic matches of the figure's words to Homo sapiens gene names (unchecked): PRKCA, PRKD3, PRKCE, RIMS1, EXOC1, MID2, RHOD, PRKCB, PRKCG, PRKCH, LYST, PRKCQ, PRKCZ, PRKCD, PRKCI

Caption: Glucan synthase (GS), comprised of catalytic subunit Fks1 (or Fks2) and its activator Rho1, is responsible for synthesis of the principal cell wall component β-1,3-glucan. It is the target of inhibition for echinocandin drugs. The GTP binding protein Rho1 plays a central role in cell wall biosynthesis and regulation through a direct activation of GS. It also mediates a wide range of cellular responses through Pkc1 and the protein kinase C (PKC) cell integrity pathway, as well as through the secretary (Sec3) pathway. External stimuli, including cell wall stress due to echinocandin action, are mediated in part through receptors Wsc1 and Mid2, which interact with Rho1 leading to a range of secondary interactions. The responses include activation of the PKC cell integrity pathway and Slt2, as well as modulation of chitin synthase genes Chs1/2/3/8. Feedback of the cell integrity pathway to cell wall biosynthesis and modeling also involves transcription factor Rlm1, which regulates genes encoding enzymes involved in cell wall biosynthesis. Ca2+-calcineurin indirectly affects Fks1 through Crz1. Overall, these complex pathways allow the cells to adapt to echinocandin action and the ensuing cell wall stress via compensatory cell wall biosynthesis and remodelling. (Schematic adapted from ; ; .)
